Selenocysteine biosynthesis

Organism: Plasmodium falciparum 3D7
Source: Malaria Parasite Metabolic Pathways (MPMP)

Roles in the map and the genes that fill them:
- O-phosphoseryl-tRNA:selenocysteinyl-tRNA synthase SLA/LP (EC 2.9.1.2): PF3D7_1205100
- PSTK (EC 2.7.1.164): PF3D7_0103700
- SECIS Binding Protein: PF3D7_0309700
- SECp43: PF3D7_0629400
- Sel1 gene, selenoprotein: PF3D7_1403600
- Sel2 gene, selenoprotein: PF3D7_0931200
- Sel3 gene, selenoprotein: PF3D7_0815000
- Sel4 gene, selenoprotein: PF3D7_1427200
- Selenide, water dikinase (EC 2.7.9.3): PF3D7_0910400
- Selenocysteine tRNA (tRNASec): PF3D7_1438200
- Selenocysteine-specific elongation factor: PF3D7_0110100
- Ser-tRNA ligase (EC 6.1.1.11): PF3D7_0717700; PF3D7_1216000

Category: Biochemistry > Amino acid metabolism
